MNXR103954: RE3536

Reaction: H(+) (MNXM1) + NADPH (MNXM738702) + S-(9-deoxy-delta9,12-PGD2)-glutathione (MNXM81239) = NADP(+) (MNXM5) + S-(11-OH-9-deoxy-delta9,12-PGD2)-glutathione (MNXM81226)
Mass and charge balanced.
Compounds:
- H(+) (MNXM1; mnx:PROTON), H, charge 1, SMILES [H+]
- NADPH (MNXM738702; chebi:57783), C21H26N7O17P3, charge -4, SMILES NC(=O)C1=CN([C@@H]2O[C@H](COP(=O)([O-])OP(=O)([O-])OC[C@H]3O[C@@H](N4C=NC5=C4N=CN=C5N)[C@H](OP(=O)([O-])[O-])[C@@H]3O)[C@@H](O)[C@H]2O)C=CC1
- S-(9-deoxy-delta9,12-PGD2)-glutathione (MNXM81239; chebi:189038), C30H47N3O10S, charge 0, SMILES CCCCC[C@H](O)C/C=C1/C(=O)CC(SC[C@H](NC(=O)CC[C@@H](N)C(=O)O)C(=O)NCC(=O)O)[C@H]1C/C=C\CCCC(=O)O
- NADP(+) (MNXM5; chebi:58349), C21H25N7O17P3, charge -3, SMILES NC(=O)C1=CC=C[N+]([C@@H]2O[C@H](COP(=O)([O-])OP(=O)([O-])OC[C@H]3O[C@@H](N4C=NC5=C4N=CN=C5N)[C@H](OP(=O)([O-])[O-])[C@@H]3O)[C@@H](O)[C@H]2O)=C1
- S-(11-OH-9-deoxy-delta9,12-PGD2)-glutathione (MNXM81226; chebi:187383), C30H49N3O10S, charge 0, SMILES CCCCC[C@H](O)C/C=C1/C(O)CC(SC[C@H](NC(=O)CC[C@@H](N)C(=O)O)C(=O)NCC(=O)O)[C@H]1C/C=C\CCCC(=O)O

The same reaction in each source database:
- BiGG RE3536C (RE3536): Nicotinamide adenine dinucleotide phosphate + S-(11-OH-9-deoxy-delta9,12-PGD2)-glutathione = H+ + Nicotinamide adenine dinucleotide phosphate - reduced + S-(9-deoxy-delta9,12-PGD2)-glutathione
